MNXR99795: reaction in the MetaNetX namespace

Reaction: 3 UDP (MNXM1102128) + L3n3rm2masn (MNXM164883) = 3 UDP-alpha-D-galactose (MNXM1104754) + N3rm2masn (MNXM163518)
Not balanced or not checked.

The same reaction in each source database:
- BiGG G14N3g: 3 H+ + 3 UDP C9H11N2O12P2 + L3n3rm2masn[g] = 3 UDPgalactose + N3rm2masn[g]
